Data on one enzyme class from the literature (BRENDA)
Reaction and mechanism in Homo sapiens: (5Z,13E)-(15S)-9alpha,11alpha,15-trihydroxyprosta-5,13-dienoate + NADP+ = (5Z,13E)-(15S)-11alpha,15-dihydroxy-9-oxoprosta-5,13-dienoate + NADPH + H+ (human carbonyl reductase and 20alpha-hydroxysteroid dehydrogenase are identical with the PGE2 9-ketoreductase) [Watanabe 2002]
Natural substrates and products in Homo sapiens: (5Z,13E)-(15S)-9alpha,11alpha,15-trihydroxyprosta-5,13-dienoate + NADP+ -> (5Z,13E)-(15S)-11alpha,15-dihydroxy-9-oxoprosta-5,13-dienoate + NADPH + H+ (might be an important factor in the cascade of events leading to uterine contractions and parturition) [Kruger 1986, Schlegel 1984]; prostaglandin H2 + NAD(P)H + H+ <=> prostaglandin E2 + NAD(P)+ [Watanabe 2002]; prostaglandin H2 + NAD(P)H + H+ <=> prostaglandin F2alpha + NAD(P)+ (product: product is involved in bronchial, vascular, and arterial smooth muscle contraction) [Watanabe 2002]; prostaglandin E2 + NADPH + H+ -> prostaglandin F2alpha + NADP+ [Farina 2006]
Substrates and products in Homo sapiens: (5Z,13E)-(15S)-11alpha,15-dihydroxy-9-oxoprosta-5,13-dienoate + NAD(P)+ -> (5Z,13E)-11alpha-hydroxy-9,15-dioxoprosta-5,13-dienoate + NAD(P)H [Schieber 1992a, Schieber 1992b]; (5Z,13E)-(15S)-9alpha,11alpha,15-trihydroxyprosta-5,13-dienoate + NADP+ -> (5Z,13E)-(15S)-11alpha,15-dihydroxy-9-oxoprosta-5,13-dienoate + NADPH + H+ [Schieber 1992a, Oshige 1992, Kruger 1986]; (5Z,13E)-(15S)-9alpha,11alpha,15-trihydroxyprosta-5,13-dienoate + NADP+ <=> (5Z,13E)-(15S)-11alpha,15-dihydroxy-9-oxoprosta-5,13-dienoate + NADPH + H+ [Schieber 1992a, Schieber 1992b, Schlegel 1984, Kaplan 1975]; (5Z,13E)-(15S)-9alpha,11alpha,15-trihydroxyprosta-5,13-dienoate + NADP+ -> (5Z,13E)-9alpha,11alpha-dihydroxy-15-oxoprosta-5,13-dienoate + NADPH + H+ [Schieber 1992a, Schieber 1992b]; (5Z,13E)-(15S)-9alpha,15-dihydroxy-11-oxoprosta-5,13-dienoate + NADP+ -> (5Z,13E)-9alpha-hydroxy-11,15-dioxoprosta-5,13-dienoate + NADPH [Schieber 1992a, Schieber 1992b]; (5Z,13E)-(15S)-11alpha,15-dihydroxy-9-oxoprosta-5,13-dienoate + NAD(P)+ -> (5Z,13E)-11alpha-hydroxy-9,15-dioxoprosta-5,13-dienoate + NAD(P)H (catalyzed by a 15-hydroxyprostaglandin dehydrogenase) [Kaplan 1975]; (5Z,13E)-(15S)-9alpha,11alpha,15-trihydroxyprosta-5,13-dienoate + NADP+ -> (5Z,13E)-9alpha,11alpha-dihydroxy-15-oxoprosta-5,13-dienoate + NADPH + H+ (catalyzed by a 15-hydroxyprostaglandin dehydrogenase) [Kaplan 1975]; (5Z,13E)-(15S)-9alpha,15-dihydroxy-11-oxoprosta-5,13-dienoate + NADP+ -> (5Z,13E)-9alpha-hydroxy-11,15-dioxoprosta-5,13-dienoate + NADPH (catalyzed by a 15-hydroxyprostaglandin dehydrogenase) [Kaplan 1975]; broad substrate specificity, enzyme shows 15-hydroxy dehydrogenase activity in presence of NADP+ or NAD+ [Watanabe 2002]; prostaglandin E2 + NAD(P)H <=> prostaglandin F2alpha + NAD(P)+ [Watanabe 2002]
Cofactors in Homo sapiens: NADPH [Schieber 1992a, Oshige 1992, Schieber 1992b, Kruger 1986, Schlegel 1984, Kaplan 1975, Watanabe 2002, Farina 2006]; NAD+ [Watanabe 2002]; NADH [Watanabe 2002]; NADP+ [Watanabe 2002]
Activators (+) in Homo sapiens: Ca2+ [Kruger 1986]; Oxytocin [Kruger 1986]; Ca2+ (equimolar to substrate, 15% activation) [Schlegel 1984]; Oxytocin (equimolar to substrate, 19% activation) [Schlegel 1984]; aminoguanidine, an inducible nitric oxide synthase inhibitor, does not affect the enzyme, but activates L-NAME, a non-selective nitric oxide synthase inhibitor, thereby increasing prostaglandin F2alpha synthesis [Farina 2006]
Inhibitors (-) in Homo sapiens: palmitic acid (inhibits enzyme in dose-dependent manner) [Oshige 1992]; 17beta-estradiol [Kruger 1986]; cortisol [Kruger 1986]; Fentiazac (non competitive) [Kruger 1986]; indomethacin (non competitive) [Kruger 1986]; progesterone (non competitive) [Kruger 1986]; 17beta-estradiol (equimolar to substrate inhibits 49% of enzyme activity) [Schlegel 1984]; aspirin (equimolar to substrate inhibits 65% of enzyme activity) [Schlegel 1984]; cortisol (equimolar to substrate inhibits 55% of enzyme activity) [Schlegel 1984]; indomethacin (equimolar to substrate inhibits 81% of enzyme activity) [Schlegel 1984]; lonazolac (equimolar to substrate inhibits 78% of enzyme activity) [Schlegel 1984]; progesterone (equimolar to substrate inhibits 69% of enzyme activity) [Schlegel 1984]; vitamin D3 (equimolar to substrate inhibits 38% of enzyme activity) [Schlegel 1984]; nitric oxide (inhibition e.g. by NOC-18, a NO donor) [Farina 2006]
Ki in Homo sapiens: 0.45 mM for Fentiazac (non competitive) [Kruger 1986]; 0.85 mM for indomethacin (non competitive) [Kruger 1986]; 1.5 mM for progesterone (non competitive) [Kruger 1986]
KM in Homo sapiens: 0.0016 mM for NADPH [Kruger 1986, Schlegel 1984]; 0.092 mM for prostaglandin E2 [Kruger 1986]; 0.08 mM for prostaglandin E2 [Schlegel 1984]; 0.09 mM for prostaglandin E2 [Kaplan 1975]
Specific activity in Homo sapiens: 0.034 µmol/min/mg [Schieber 1992a]; 0.00052 µmol/min/mg [Kruger 1986]; 0.00038 µmol/min/mg [Schlegel 1984]; 0.00036 µmol/min/mg [Kaplan 1975]
Localisation in Homo sapiens: cytosol [Kaplan 1975, Watanabe 2002]; membrane (fetal) [Farina 2006]
Source tissue in Homo sapiens: kidney [Schieber 1992a, Schieber 1992b, Watanabe 2002]; decidua parietalis (uterine) [Kruger 1986]; decidua parietalis [Schlegel 1984]; erythrocyte [Kaplan 1975]; brain [Watanabe 2002]; placenta [Watanabe 2002]; uterine endometrium [Watanabe 2002]; chorioamnion [Farina 2006]; fetus [Farina 2006]
Subunits in Homo sapiens: monomer (alpha, 1 * 34000, SDS-PAGE) [Schieber 1992a, Schieber 1992b]; monomer (alpha, 1 * 31000, SDS-PAGE) [Kruger 1986]
Molecular weight in Homo sapiens: 34000 Da (alpha, 1 * 34000, SDS-PAGE) [Schieber 1992a]; 34000 Da (gel filtration, 4 isoforms) [Schieber 1992b]; 29000 Da (gel filtration) [Kruger 1986]; 31000 Da (alpha, 1 * 31000, SDS-PAGE) [Kruger 1986]; 33000 Da (gel filtration) [Schlegel 1984]; 36000 Da [Watanabe 2002]
pH optimum in Homo sapiens: 8.3 (forward reaction) [Schlegel 1984]; 7.4 (assay at) [Kaplan 1975, Farina 2006]; 7.4-9 [Kaplan 1975]
Temperature optimum in Homo sapiens: 37 °C [Schieber 1992a, Kaplan 1975]; 37 °C (assay at) [Schlegel 1984, Farina 2006]
Thermal stability in Homo sapiens: 45 °C (25% activity after incubation at 45°C for 10 min) [Kaplan 1975]
Purification in Homo sapiens: partial purification [Kaplan 1975]
Reaction and mechanism in Sus scrofa: (5Z,13E)-(15S)-9alpha,11alpha,15-trihydroxyprosta-5,13-dienoate + NADP+ = (5Z,13E)-(15S)-11alpha,15-dihydroxy-9-oxoprosta-5,13-dienoate + NADPH + H+ (enzyme is identical to carbonyl reductase) [Watanabe 2002]
Natural substrates and products in Sus scrofa: prostaglandin H2 + NAD(P)H + H+ <=> prostaglandin E2 + NAD(P)+ [Watanabe 2002]; prostaglandin H2 + NAD(P)H + H+ <=> prostaglandin F2alpha + NAD(P)+ (product: product is involved in bronchial, vascular, and arterial smooth muscle contraction) [Watanabe 2002]
Substrates and products in Sus scrofa: (5Z,13E)-(15S)-11alpha,15-dihydroxy-9-oxoprosta-5,13-dienoate + NAD(P)+ => (5Z,13E)-11alpha-hydroxy-9,15-dioxoprosta-5,13-dienoate + NAD(P)H [Schieber 1992a, Schieber 1992b]; (5Z,13E)-(15S)-9alpha,11alpha,15-trihydroxyprosta-5,13-dienoate + NADP+ <=> (5Z,13E)-(15S)-11alpha,15-dihydroxy-9-oxoprosta-5,13-dienoate + NADPH + H+ (enzyme is pro(S) stereo selective with regard to hydrogen transfer from NADPH) [Schieber 1992a, Schieber 1992b]; (5Z,13E)-(15S)-9alpha,11alpha,15-trihydroxyprosta-5,13-dienoate + NADP+ => (5Z,13E)-9alpha,11alpha-dihydroxy-15-oxoprosta-5,13-dienoate + NADPH + H+ [Schieber 1992a, Schieber 1992b]; (5Z,13E)-(15S)-9alpha,15-dihydroxy-11-oxoprosta-5,13-dienoate + NADP+ => (5Z,13E)-9alpha-hydroxy-11,15-dioxoprosta-5,13-dienoate + NADPH [Schieber 1992a, Schieber 1992b]; 17alpha-hydroxyprogesterone + NADPH -> ? [Schieber 1992a]; 2,6-dichloroindophenol + NADPH -> ? [Schieber 1992a]; 4-nitrobenzaldehyde + NADPH -> ? [Schieber 1992a]; 5alpha-dihydrotestosterone + NADPH -> ? [Schieber 1992a]; 9,10-phenanthrenequinone + NADPH -> ? [Schieber 1992a]; alpha-tocopherolquinone + NADPH -> ? [Schieber 1992a]; corticosterone + NADPH + H+ -> ? [Schieber 1992a]; cortisole + NADPH -> ? [Schieber 1992a]; menadione + NADPH -> ? [Schieber 1992a]; phenylglyoxal + NADPH -> ? [Schieber 1992a]; broad substrate specificity, enzyme shows 15-hydroxy dehydrogenase activity in presence of NADP+ or NAD+ [Watanabe 2002]; prostaglandin E2 + NAD(P)H <=> prostaglandin F2alpha + NAD(P)+ [Watanabe 2002]; prostaglandin E2 + NAD(P)H + H+ -> prostaglandin F2alpha + NAD(P)+ [Waclawik 2009]
Cofactors in Sus scrofa: NADPH [Schieber 1992a, Schieber 1992b, Watanabe 2002]; NAD+ (preferential 15-keto prostaglandin F2alpha formation) [Schieber 1992b]; NAD+ [Watanabe 2002]; NADH [Watanabe 2002]; NADP+ [Watanabe 2002]
Metals and ions in Sus scrofa: Zn2+ (1.9 g-atoms per mol enzyme) [Schieber 1992b]
KM in Sus scrofa: 0.0023 mM for 9,10-phenanthrenequinone [Schieber 1992a]; 0.0052 mM for NADPH [Schieber 1992a]; 0.16 mM for prostaglandin E2 [Schieber 1992a]; 0.31 mM for menadione [Schieber 1992a]; 0.45 mM for 4-nitrobenzaldehyde [Schieber 1992a]
Specific activity in Sus scrofa: 0.02 µmol/min/mg [Schieber 1992a]
Localisation in Sus scrofa: cytosol [Watanabe 2002]
Source tissue in Sus scrofa: kidney [Schieber 1992a, Schieber 1992b, Watanabe 2002]; conceptus (peri- and postimplantation conceptus. Prostaglandin H synthase and prostaglandin E synthase are down-regulated, and prostaglandin G synthase, prostaglandin F synthase and carbonyl reductase/prostaglandin 9-reductase are down-regulated in conceptuses during trophoblasic elongation. After initiation of implantation, expression of prostaglandin G synthase, prostaglandin F synthase and carbonyl reductase/prostaglandin 9-reductase in conceptuses increases and remains higher until days 24-25 of pregnancy) [Waclawik 2007]; corpus luteum (at days 12-14 of pregnancy and the estrous cycle, the expression of prostaglandin E2 synthase, prostaglandin F synthase, and carbonyl reductase/prostaglandin 9-ketoreductase genes and prostaglandin E2 synthase/prostaglandin F synthase ratio are significantly higher in corpora lutea of the pregnant gilts compared to the corpora lutea from the parallel ovaries of the cyclic gilts. There is no difference in expression of prostaglandin E2 synthase, prostaglandin F synthase, and carbonyl reductase/prostaglandin 9-ketoreductase genes and prostaglandin E2 synthase/prostaglandin F synthase ratio between corpora lutea ipsi- and contralateral to the uterine horn with the developing embryos) [Wasielak 2008]; uterine endometrium [Waclawik 2009]; uterine endometrium (high expression of conceptus and endometrial terminal CBR1 after initiation of blastocyst attachment suggest its involvement in early placentation) [Ziecik 2008]; corpus luteum (expression of CBR1 mRNA and protein is constant during the cycle and pregnancy) [Waclawik 2008]
Subunits in Sus scrofa: monomer (alpha, 1 * 32000, SDS-PAGE) [Schieber 1992a]; monomer (alpha, 1 * 35000, SDS-PAGE) [Schieber 1992b]
Molecular weight in Sus scrofa: 28000 Da (gel filtration, 4 isoforms) [Schieber 1992a]; 32000 Da (alpha, 1 * 32000, SDS-PAGE) [Schieber 1992a]; 32000 Da (gel filtration, 4 isoforms) [Schieber 1992b]; 35000 Da (alpha, 1 * 35000, SDS-PAGE) [Schieber 1992b]
pH optimum in Sus scrofa: 7.8-9 [Schieber 1992a]; 8 [Schieber 1992a]
Temperature optimum in Sus scrofa: 37 °C [Schieber 1992a]
Application in Sus scrofa: medicine (peri- and postimplantation conceptus. Prostaglandin H synthase and prostaglandin E synthase are down-regulated, and prostaglandin G synthase, prostaglandin F synthase and carbonyl reductase/prostaglandin 9-reductase are down-regulated in conceptuses during trophoblasic elongation. After initiation of implantation, expression of prostaglandin G synthase, prostaglandin F synthase and carbonyl reductase/prostaglandin 9-reductase in conceptuses increases and remains higher until days 24-25 of pregnancy) [Waclawik 2007]
Natural substrates and products in Bos taurus: (5Z,13E)-(15S)-9alpha,11alpha,15-trihydroxyprosta-5,13-dienoate + NADP+ -> (5Z,13E)-(15S)-11alpha,15-dihydroxy-9-oxoprosta-5,13-dienoate + NADPH + H+ (together with PGF synthase this enzyme can be a key enzyme in the regulation of specific prostaglandines in the endometrium during the preimplantation period) [Asselin 2000]; (5Z,13E)-(15S)-9alpha,11alpha,15-trihydroxyprosta-5,13-dienoate + NADP+ -> (5Z,13E)-(15S)-11alpha,15-dihydroxy-9-oxoprosta-5,13-dienoate + NADPH + H+ (can influence the processes of luteolysis and can be involved in parturition and retention of fetal membranes) [Kankofer 1999]; prostaglandin H2 + NAD(P)H + H+ <=> prostaglandin E2 + NAD(P)+ [Watanabe 2002]; prostaglandin H2 + NAD(P)H + H+ <=> prostaglandin F2alpha + NAD(P)+ (product: product is involved in bronchial, vascular, and arterial smooth muscle contraction) [Watanabe 2002]; prostaglandin E2 + NADPH <=> prostaglandin F2alpha + NADP+ (key enzyme responsible for the control of prostaglandin levels in placental tissues) [Kankofer 2002]
Substrates and products in Bos taurus: (5Z,13E)-(15S)-9alpha,11alpha,15-trihydroxyprosta-5,13-dienoate + NADP+ -> (5Z,13E)-(15S)-11alpha,15-dihydroxy-9-oxoprosta-5,13-dienoate + NADPH + H+ [Asselin 2000, Kankofer 1999]; 20alpha-hydroxy-pregn-4-en-3-one + NADP+ -> progesterone + NADPH [Kankofer 1999]; 9,10-phenanthrenequinone + NADPH -> ? [Kankofer 1999]; prostaglandin E2 + NAD(P)H <=> prostaglandin F2alpha + NAD(P)+ [Watanabe 2002]; prostaglandin E2 + NADPH <=> prostaglandin F2alpha + NADP+ (broad substrate specificity) [Kankofer 2002]
Cofactors in Bos taurus: NADP+ [Kankofer 1999, Watanabe 2002, Kankofer 2002]; NADPH [Kankofer 1999, Watanabe 2002, Kankofer 2002]; NAD+ [Watanabe 2002]; NADH [Watanabe 2002]
Activators (+) in Bos taurus: interferon tau (recombinant ovine interferon tau stimulates significantly prostaglandin E2 and prostaglandin F2alpha production at a concentration of 0.01 mg per ml) [Asselin 2000]
Inhibitors (-) in Bos taurus: interferon tau (recombinant ovine interferon tau inhibits 25% prostaglandin E2 and prostaglandin F2alpha production at a concentration of 1 ng per ml) [Asselin 2000]; 17beta-estradiol (equimolar to substrate inhibits 80% of enzyme activity) [Kankofer 1999]
KM in Bos taurus: 0.006 mM for 9,10-phenanthrenequinone [Kankofer 1999]; 0.022 mM for 20alpha-hydroxy-pregn-4-en-3-one [Kankofer 1999]; 0.117 mM for prostaglandin E2 [Kankofer 1999]
Specific activity in Bos taurus: activities in retained and not retained placenta samples from different animal groups [Kankofer 2002]
Localisation in Bos taurus: cytosol [Kankofer 1999, Watanabe 2002]
Source tissue in Bos taurus: epithelium (endometrial) [Asselin 2000]; kidney [Asselin 2000]; liver (highest mRNA concentration) [Asselin 2000]; ovary [Asselin 2000]; testis [Asselin 2000]; placenta [Kankofer 1999, Watanabe 2002]; placenta (with and without retained fetal membranes, retained and not retained tissue, activity increases with parturition, activity is higher in the maternal than in the fetal part, overview) [Kankofer 2002]
Subunits in Bos taurus: monomer (alpha, 1 * 45000, SDS-PAGE) [Kankofer 1999]
Molecular weight in Bos taurus: 45000 Da (SDS-PAGE) [Kankofer 1999]; 45000 Da [Watanabe 2002]
pH optimum in Bos taurus: 7.4 (assay at) [Kankofer 1999, Kankofer 2002]
Temperature optimum in Bos taurus: 37 °C (assay at) [Kankofer 1999, Kankofer 2002]
Natural substrates and products in Oryctolagus cuniculus: prostaglandin H2 + NAD(P)H + H+ <=> prostaglandin E2 + NAD(P)+ [Watanabe 2002]; prostaglandin H2 + NAD(P)H + H+ <=> prostaglandin F2alpha + NAD(P)+ (product: product is involved in bronchial, vascular, and arterial smooth muscle contraction) [Watanabe 2002]
Substrates and products in Oryctolagus cuniculus: (5Z,13E)-(15S)-9alpha,11alpha,15-trihydroxyprosta-5,13-dienoate + NADP+ -> (5Z,13E)-(15S)-11alpha,15-dihydroxy-9-oxoprosta-5,13-dienoate + NADPH + H+ [Wintergalen 1995, Schlegel 1987, Stone 1975]; 20alpha-hydroxy-pregn-4-en-3-one + NADP+ <=> progesterone + NADPH [Wintergalen 1995]; 9,10-phenanthrenequinone + NADPH -> ? [Wintergalen 1995]; DL-glyceraldehyde + NADPH + H+ <=> ? [Wintergalen 1995]; methylglyoxal + NADPH + H+ <=> ? [Wintergalen 1995]; broad substrate specificity, enzyme shows 15-hydroxy dehydrogenase activity in presence of NADP+ or NAD+ [Watanabe 2002]; prostaglandin E2 + NAD(P)H <=> prostaglandin F2alpha + NAD(P)+ [Watanabe 2002]
Cofactors in Oryctolagus cuniculus: NADPH [Wintergalen 1995, Schlegel 1987, Watanabe 2002]; NAD+ [Watanabe 2002]; NADH [Watanabe 2002]; NADP+ [Watanabe 2002]
Inhibitors (-) in Oryctolagus cuniculus: prostaglandin E2 (inhibits the reduction of 20alpha-hydroxy-pregn-4-en-3-one to progesterone competitively) [Wintergalen 1995]
Ki in Oryctolagus cuniculus: 0.025 mM for prostaglandin E2 (competitive inhibitor for the reduction of 20alpha-hydroxy-pregn-4-en-3-one to progesterone) [Wintergalen 1995]
KM in Oryctolagus cuniculus: 0.0045 mM for 9,10-phenanthrenequinone [Wintergalen 1995]; 0.0164 mM for NADPH [Wintergalen 1995]; 0.028 mM for 20alpha-hydroxy-pregn-4-en-3-one [Wintergalen 1995]; 0.122 mM for prostaglandin E2 [Wintergalen 1995, Schlegel 1987]; 0.83 mM for DL-glyceraldehyde [Wintergalen 1995]; 1.1 mM for methylglyoxal [Wintergalen 1995]; 0.32 mM for prostaglandin E2 [Stone 1975]
Specific activity in Oryctolagus cuniculus: 3.25 µmol/min/mg [Wintergalen 1995]
Localisation in Oryctolagus cuniculus: cytosol [Wintergalen 1995, Watanabe 2002]
Source tissue in Oryctolagus cuniculus: corpus luteum (pseudopregnant rabbits) [Wintergalen 1995]; ovary [Schlegel 1987]; corpus luteum [Watanabe 2002]
Subunits in Oryctolagus cuniculus: monomer (alpha, 1 * 36000, SDS-PAGE) [Wintergalen 1995]
Molecular weight in Oryctolagus cuniculus: 36000 Da (gel filtration and SDS-PAGE) [Wintergalen 1995]; 37000 Da [Watanabe 2002]
pH optimum in Oryctolagus cuniculus: 7.4 (assay at) [Wintergalen 1995]; 8 (assay of 20alpha-hydroxy-pregn-4-en-3-one) [Wintergalen 1995]; 7.5 [Stone 1975]
Temperature optimum in Oryctolagus cuniculus: 37 °C (assay at) [Wintergalen 1995]
Natural substrates and products in Gallus gallus: prostaglandin H2 + NAD(P)H + H+ <=> prostaglandin E2 + NAD(P)+ [Watanabe 2002]; prostaglandin H2 + NAD(P)H + H+ <=> prostaglandin F2alpha + NAD(P)+ (product: product is involved in bronchial, vascular, and arterial smooth muscle contraction) [Watanabe 2002]
Substrates and products in Gallus gallus: (5Z,13E)-(15S)-9alpha,11alpha,15-trihydroxyprosta-5,13-dienoate + NADP+ -> (5Z,13E)-(15S)-11alpha,15-dihydroxy-9-oxoprosta-5,13-dienoate + NADPH + H+ [Lee 1975]; broad substrate specificity, enzyme shows 15-hydroxy dehydrogenase activity in presence of NADP+ or NAD+ [Watanabe 2002]; prostaglandin E2 + NAD(P)H <=> prostaglandin F2alpha + NAD(P)+ [Watanabe 2002]
Cofactors in Gallus gallus: NADPH [Lee 1975, Watanabe 2002]; NAD+ [Watanabe 2002]; NADH [Watanabe 2002]; NADP+ [Watanabe 2002]
Activators (+) in Gallus gallus: angiotensin I (at 0.1 mM concentration) [Lee 1975]; ATP (at 1mM concentration slight stimulation) [Lee 1975]; CTP (at 1mM concentration slight stimulation) [Lee 1975]; GTP (at 1mM concentration slight stimulation) [Lee 1975]; Sodium diphosphate [Lee 1975]
Inhibitors (-) in Gallus gallus: 5,5'-dithiobis(2-nitrobenzoate) (complete inhibition at 1 mM concentration) [Lee 1975]; p-chloromercuribenzoate (complete inhibition at 1 mM concentration) [Lee 1975]
Specific activity in Gallus gallus: 5.73 µmol/min/mg [Lee 1975]
Localisation in Gallus gallus: cytosol [Watanabe 2002]
Source tissue in Gallus gallus: heart [Lee 1975, Watanabe 2002]
Molecular weight in Gallus gallus: 45000-55000 Da (gel filtration) [Lee 1975]
pH optimum in Gallus gallus: 7.4 (assay at) [Lee 1975]; 7.4-8.8 [Lee 1975]
Natural substrates and products in Mus musculus: prostaglandin H2 + NADPH + H+ -> prostaglandin F2alpha + NADP+ [Nakashima 2003]
Cofactors in Mus musculus: NADPH [Nakashima 2003]
Activators (+) in Mus musculus: lipopolysaccharides (strong induction of the membrane-bound lung isozyme, significant induction in stomach, intestine, spleen, kidney, testis, and pancreas, overview) [Nakashima 2003]
Localisation in Mus musculus: membrane [Nakashima 2003]
Source tissue in Mus musculus: brain [Nakashima 2003]; heart [Nakashima 2003]; intestine [Nakashima 2003]; kidney [Nakashima 2003]; liver [Nakashima 2003]; lung [Nakashima 2003]; pancreas [Nakashima 2003]; spleen [Nakashima 2003]; stomach [Nakashima 2003]; testis [Nakashima 2003]; thymus [Nakashima 2003]
Substrates and products in Rattus norvegicus: (5Z,13E)-(15S)-9alpha,11alpha,15-trihydroxyprosta-5,13-dienoate + NADP+ -> (5Z,13E)-(15S)-11alpha,15-dihydroxy-9-oxoprosta-5,13-dienoate + NADPH + H+ [Thuy 1978]
Cofactors in Rattus norvegicus: NAD+ [Thuy 1978]; NADH 30% less effective than NADPH [Thuy 1978]; NADPH [Thuy 1978]
Inhibitors (-) in Rattus norvegicus: Cu2+ 5 mM concentration [Thuy 1978]; FAD 5 mM concentration [Thuy 1978]; no effect: Mg2+, Ca2+, EDTA, EGTA, cAMP and cGMP [Thuy 1978]; NAD+ 5 mM concentration 60% inhibition, competitive [Thuy 1978]; NADP+ 5 mM concentration 60% inhibition, non-competitive [Thuy 1978]
Localisation in Rattus norvegicus: cytosol [Thuy 1978]; microsome [Thuy 1978]
Source tissue in Rattus norvegicus: testis [Thuy 1978]
Temperature optimum in Rattus norvegicus: 37 assay at [Thuy 1978]
Temperature Stability [°C] in Rattus norvegicus: 100 no activity after heating at 100°C for 3 min [Thuy 1978]
pH Optimum in Rattus norvegicus: 7 8.5 [Thuy 1978]
Substrates and products in Triturus carnifex: (5Z,13E)-(15S)-9alpha,11alpha,15-trihydroxyprosta-5,13-dienoate + NADP+ -> (5Z,13E)-(15S)-11alpha,15-dihydroxy-9-oxoprosta-5,13-dienoate + NADPH + H+ [Gobbetti 1995]
Cofactors in Triturus carnifex: NADPH [Gobbetti 1995]
Activators (+) in Triturus carnifex: gonadotropin-releasing hormone [Gobbetti 1995]
Inhibitors (-) in Triturus carnifex: Substance P [Gobbetti 1995]
Source tissue in Triturus carnifex: oocyte [Gobbetti 1995]
Source tissue in Bubalus bubalis: corpus luteum (detection of immunosignals in all luteal cells. Enzymic activity is higher in late corpus luteum. Results support the idea that cyclooxygenase, nitric oxide synthase, and prostaglandin E2 9-ketoreductase regulate buffalo corpus luteum life span) [Parillo 2012]

Enzyme: EC 1.1.1.189: prostaglandin-E2 9-reductase.
Synonyms: 20-alpha-HSD, 20-alpha-hydroxysteroid dehydrogenase, 9-keto-prostaglandin E2 reductase, 9-ketoprostaglandin reductase, 9-KPR, CBR1, More, mPGES, PG 9-ketoreductase/carbonyl reductase, PGE 9-ketoreductase, PGE2 9-ketoreductase, PGE2-9-K, PGE2-9-ketoreductase, PGE2-9-OR, prostaglandin 9-ketoreductase, prostaglandin 9-ketoreductase/carbonyl reductase, prostaglandin E 9-ketoreductase, prostaglandin E2 9-ketoreductase, prostaglandin E2-9-oxoreductase, prostaglandin-E2 9-keto reductase, reductase, 15-hydroxy9-oxoprostaglandin
BRENDA pathways: arachidonic acid metabolism
KEGG pathways: Arachidonic acid metabolism; Steroid hormone biosynthesis
MetaCyc pathways: C20 prostanoid biosynthesis; arachidonate metabolites biosynthesis
Protein in Homo sapiens: studied in [Schieber 1992a, Oshige 1992, Schieber 1992b, Kruger 1986, Schlegel 1984, Kaplan 1975, Watanabe 2002, Farina 2006]
Names used in Homo sapiens: enzyme is a member of the AKR aldo-keto reductase superfamily [Watanabe 2002]; PGE 9-ketoreductase [Watanabe 2002]; PGE2 9-ketoreductase [Watanabe 2002]; 9-KPR [Farina 2006]; prostaglandin E2 9-ketoreductase [Farina 2006]
Protein in Sus scrofa: studied in [Schieber 1992a, Schieber 1992b, Watanabe 2002, Ziecik 2008]; CBR1 (Q28960) [Waclawik 2007, Wasielak 2008, Waclawik 2009, Waclawik 2008]
Names used in Sus scrofa: enzyme is a member of the AKR aldo-keto reductase superfamily [Watanabe 2002]; PGE2 9-ketoreductase [Watanabe 2002]; CBR1 [Waclawik 2009, Ziecik 2008, Waclawik 2008]; PG 9-ketoreductase/carbonyl reductase [Waclawik 2009]; prostaglandin 9-ketoreductase/carbonyl reductase [Ziecik 2008]; prostaglandin 9-ketoreductase [Waclawik 2008]
Protein in Bos taurus: studied in [Asselin 2000, Kankofer 1999, Watanabe 2002, Kankofer 2002]
Names used in Bos taurus: PGE 9-ketoreductase [Watanabe 2002]; PGE2 9-ketoreductase [Watanabe 2002]; 9-KPR [Kankofer 2002]; prostaglandin-E2 9-keto reductase [Kankofer 2002]
Protein in Oryctolagus cuniculus: studied in [Wintergalen 1995, Schlegel 1987, Stone 1975, Watanabe 2002]
Names used in Oryctolagus cuniculus: enzyme is a member of the AKR aldo-keto reductase superfamily [Watanabe 2002]; PGE2 9-ketoreductase [Watanabe 2002]
Protein in Gallus gallus: studied in [Lee 1975, Watanabe 2002]
Names used in Gallus gallus: PGE 9-ketoreductase [Watanabe 2002]; PGE2 9-ketoreductase [Watanabe 2002]
Protein in Mus musculus: studied in [Nakashima 2003]
Names used in Mus musculus: mPGES [Nakashima 2003]
Protein in Rattus norvegicus: studied in [Thuy 1978]
Protein in Triturus carnifex: studied in [Gobbetti 1995]
Protein in Bubalus bubalis: studied in [Parillo 2012]
Names used in Bubalus bubalis: PGE2-9-K [Parillo 2012]; PGE2-9-ketoreductase [Parillo 2012]

References:
[Schieber 1992a] Schieber, A.; Frank, R.W.; Ghisla, S. Purification and properties of prostaglandin 9-ketoreductase from pig and human kidney. Identity with human carbonyl reductase (1992), Eur. J. Biochem., 206, 491-502.
[Asselin 2000] Asselin, E.; Fortier, M.A. Detection and regulation of the messenger for a putative bovine endometrial 9-keto-prostaglandin E2 reductase: effect of oxytocin and interferon-tau (2000), Biol. Reprod., 62, 125-131.
[Kankofer 1999] Kankofer, M.; Wiercinski, J. Prostaglandin E2 9-keto reductase from bovine term placenta (1999), Prostaglandins Leukot. Essent. Fatty Acids, 61, 29-32.
[Gobbetti 1995] Gobbetti, A.; Zerani, M. Amphibian oocyte: a model of a possible regulatory mechanism for prostaglandin E2 and prostaglandin F2.alpha. synthesis (1995), J. Endocrinol., 145, 235-241.
[Wintergalen 1995] Wintergalen, N.; Thole, H.H.; Galla, H.J.; Schlegel, W. Prostaglandin-E2 9-reductase from corpus luteum of pseudopregnant rabbit is a member of the aldo-keto reductase superfamily featuring 20.alpha-hydroxysteroid dehydrogenase activity (1995), Eur. J. Biochem., 234, 264-270.
[Oshige 1992] Oshige, T.; Ohtsuka, T.; Mibe, M.; Nagai, K.; Yamaguchi, M.; Ikenoue, T.; Mori, N. Effects of saturated fatty acids on prostaglandin E 9-keto-reductase (1992), Prostaglandins Leukot. Essent. Fatty Acids, 45, 245-247.
[Schieber 1992b] Schieber, A.; Ghisla, S. Prostaglandin 9-ketoreductase from pig and human kidney: purification, properties and identity with human carbonyl reductase (1992), Eicosanoids, 5, S37-38.
[Schlegel 1987] Schlegel, W.; Daniels, D.; Kruger, S. Partial purification of prostaglandin E2-9-ketoreductase and prostaglandin-15-hydroxydehydrogenase from ovarian tissues of rabbits (1987), Clin. Physiol. Biochem., 5, 336-342.
[Kruger 1986] Kruger, S.; Schlegel, W. Prostaglandin-E2 9-ketoreductase from human uterine decidua vera (1986), Eur. J. Biochem., 157, 481-485.
[Schlegel 1984] Schlegel, W.; Kruger, S.; Korte, K. Purification of prostaglandin E2-9-oxoreductase from human decidua vera (1984), FEBS Lett., 171, 141-144.
[Thuy 1978] Thuy, L.P.; Carpenter, M.P. Prostaglandin E2-9-ketoreductase from rat testis (1978), Biochem. Biophys. Res. Commun., 81, 322-328.
[Kaplan 1975] Kaplan, L.; Lee, S.C.; Levine, L. Partial purification and some properties of human erythrocyte prostaglandin 9-ketoreductase and 15-hydroxyprostaglandin dehydrogenase (1975), Arch. Biochem. Biophys., 167, 287-293.
[Lee 1975] Lee, S.C.; Levine, L. Purification and regulatory properties of chicken heart prostaglandin E 9-ketoreductase (1975), J. Biol. Chem., 250, 4549-4555.
[Stone 1975] Stone, K.J.; Hart, M. Prostaglandin-E2-9-ketoreductase in rabbit kidney (1975), Prostaglandins, 10, 273-288.
[Nakashima 2003] Nakashima, K.; Ueno, N.; Kamei, D.; Tanioka, T.; Nakatani, Y.; Murakami, M.; Kudo, I. Coupling between cyclooxygenases and prostaglandin F(2alpha) synthase. Detection of an inducible, glutathione-activated, membrane-bound prostaglandin F2alpha-synthetic activity (2003), Biochim. Biophys. Acta, 1633, 96-105.
[Watanabe 2002] Watanabe, K. Prostaglandin F synthase (2002), Prostaglandins, 68-69, 401-407.
[Kankofer 2002] Kankofer, M.; Wiercinski, J.; Zerbe, H. Prostaglandin E2 9-keto reductase activity in bovine retained and not retained placenta (2002), Prostaglandins Leukot. Essent. Fatty Acids, 66, 413-417.
[Farina 2006] Farina, M.G.; Billi, S.; Sordelli, M.S.; Ribeiro, M.L.; Di Girolamo, G.; Lombardi, E.; Franchi, A.M. Nitric oxide (NO) inhibits prostaglandin E2 9-ketoreductase (9-KPR) activity in human fetal membranes (2006), Prostaglandins Other Lipid Mediat., 79, 260-270.
[Waclawik 2007] Waclawik, A.; Ziecik, A.J. Differential expression of prostaglandin (PG) synthesis enzymes in conceptus during peri-implantation period and endometrial expression of carbonyl reductase/PG 9-ketoreductase in the pig (2007), J. Endocrinol., 194, 499-510.
[Wasielak 2008] Wasielak, M.; Glowacz, M.; Kaminska, K.; Waclawik, A.; Bogacki, M. The influence of embryo presence on prostaglandins synthesis and prostaglandin E2 and F2alpha content in corpora lutea during periimplantation period in the pig (2008), Mol. Reprod. Dev., 75, 1208-1216.
[Waclawik 2009] Waclawik, A.; Jabbour, H.N.; Blitek, A.; Ziecik, A.J. Estradiol-17beta, prostaglandin E2 (PGE2), and the PGE2 receptor are involved in PGE2 positive feedback loop in the porcine endometrium (2009), Endocrinology, 150, 3823-3832.
[Ziecik 2008] Ziecik, A.J.; Waclawik, A.; Bogacki, M. Conceptus signals for establishment and maintenance of pregnancy in pigs - lipid signaling system (2008), Exp. Clin. Endocrinol. Diabetes, 116, 443-449.
[Waclawik 2008] Waclawik, A.; Kaczmarek, M.M.; Kowalczyk, A.E.; Bogacki, M.; Ziecik, A.J. Expression of prostaglandin synthesis pathway enzymes in the porcine corpus luteum during the oestrous cycle and early pregnancy (2008), Theriogenology, 70, 145-152.
[Parillo 2012] Parillo, F.; Catone, G.; Maranesi, M.; Gobbetti, A.; Gasparrini, B.; Russo, M.; Boiti, C.; Zerani, M. Immunolocalization, gene expression, and enzymatic activity of cyclooxygenases, prostaglandin e2-9-ketoreductase, and nitric oxide synthases in Mediterranean buffalo (Bubalus bubalis) corpora lutea during diestrus (2012), Microsc. Res. Tech., 75, 1682-1690.